Protein: Pbk (PDZ binding kinase)
Species: Mus musculus
Database: PhosphoSitePlus regulatory sites
Protein type: Cancer Testis Antigen (CTA); EC 2.7.12.2; KINASE; Kinase, protein; Protein kinase, Other; Protein kinase, Ser/Thr (non-receptor); Protein kinase, dual-specificity (non-receptor)
UniProt: Q9JJ78

Modified sites with a known effect (1):
- T9 phosphorylation: EGINNFKtPNKSEKR | function: phosphorylation; enzymatic activity, induced | process: cell cycle regulation; cell growth, induced; apoptosis, inhibited; signaling pathway regulation | note: activated in the mitotic cells; induces AKT phosphorylation and signaling | PMID 16291951; 35678915
